Olfr1280 (MGI:MGI:3031114)
Organism: Mus musculus
Type: Gene Ontology causal activity model

Annotated activities:
- Or4k36 acts causally upstream of or within G protein-coupled receptor signaling pathway [sequence alignment: PMID 14611657]
- Or4k36 acts causally upstream of or within sensory perception of smell [sequence alignment: PMID 14611657]
- Or4k36 has olfactory receptor activity [sequence alignment: PMID 14611657]
Other statements:
- Or4k36 (located in membrane) [sequence alignment: PMID 14611657]